PSH1 (ubiquitin-protein ligase PSH1)
Saccharomyces cerevisiae, UbiBrowser, known E3 ligase substrates

E3 family: RING

Substrates (1):
- CSE4 (centromeric DNA-binding histone H3-like protein CSE4): PMID 22199232
